Alpha-Momorcharin Inhibits Proinflammatory Cytokine Expression by M1 Macrophages but Not Anti-Inflammatory Cytokine Expression by M2 Macrophages
Alpha-Momorcharin Inhibits Proinflammatory Cytokine Expression by M1 Macrophages but Not Anti-Inflammatory Cytokine Expression by M2 Macrophages. Kejun Peng, et al. J Inflamm Res. 2022;15:4853-4872. PMC9420447, F7

KEGG pathway annotation of the Toll-like receptor signalling pathway after LPS and α-MMC treatment. (A) TLR signalling pathway in M1 macrophages by proteomic analysis. In the figure, a red box indicates that a differentially expressed protein was upregulated, a green box indicates that a differentially expressed protein was downregulated, and a grey box indicates that a protein showed no difference in expression. (B) TLR signalling pathway in M1 macrophages 4 h after α-MMC administration by phosphoproteomics analysis. A green box in the figure indicates that the differentially modified protein had decreased modification, and a grey box indicates that a protein was not differentially modified.

Candidate Homo sapiens genes, from OCR of the figure and alias matching: CD14, TLR4, IRAK4, IRAK1, MYD88, TRAF6, TAB1, TAB2, TRAF3, TBK1, IRF5, IRF7, IRF3
